Reaction catalysed:
- L-arginyl-[protein] + 2 S-adenosyl-L-methionine = N(omega),N(omega)-dimethyl-L-arginyl-[protein] + 2 S-adenosyl-L-homocysteine + 2 H(+)
Rhea reactions: L-arginyl-[protein] + 2 S-adenosyl-L-methionine = N(omega),N(omega)-dimethyl-L-arginyl-[protein] + 2 S-adenosyl-L-homocysteine + 2 H(+) (RHEA:48096)

Swiss-Prot proteins (68 in 31 organisms):
- Aedes aegypti (Yellowfever mosquito) (Culex aegypti): CARM1 (Q174R2)
- Anopheles gambiae (African malaria mosquito): CARM1 (Q7Q2B7)
- Arabidopsis thaliana (Mouse-ear cress): PRMT10 (Q9MAT5), PRMT11 (Q9SU94), PRMT13 (Q84W92), PRMT14 (A3KPF2), PMRT15 (Q8GWT4), PRMT3 (Q0WVD6)
- Bos taurus (Bovine): PRMT6 (Q5E9L5)
- Caenorhabditis elegans: prmt-1 (Q9U2X0)
- Chlamydomonas reinhardtii (Chlamydomonas smithii): PRMT1 (A8IEF3)
- Culex quinquefasciatus (Southern house mosquito) (Culex pungens): Art4 (B0W3L6)
- Danio rerio (Zebrafish) (Brachydanio rerio): prmt6 (Q6NWG4), prmt8b (Q5RGQ2), carm1 (Q6DC04)
- Dictyostelium discoideum (Social amoeba): prmt1 (Q54EF2), prmt2 (Q54HI0)
- Drosophila ananassae (Fruit fly): Art4 (B3M1E1)
- Drosophila erecta (Fruit fly): Art4 (B3P4N5)
- Drosophila grimshawi (Hawaiian fruit fly) (Idiomyia grimshawi): Art4 (B4JXV2)
- Drosophila melanogaster (Fruit fly): Art4 (Q9VH48)
- Drosophila mojavensis (Fruit fly): Art4 (B4KA23)
- Drosophila persimilis (Fruit fly): Art4 (B4GZ20)
- Drosophila pseudoobscura pseudoobscura (Fruit fly): Art4 (Q29B63)
- Drosophila sechellia (Fruit fly): Art4 (B4HJC0)
- Drosophila simulans (Fruit fly): Art4 (B4QVW6)
- Drosophila virilis (Fruit fly): Art4 (B4LVS8)
- Drosophila willistoni (Fruit fly): Art4 (B4NKI9)
- Drosophila yakuba (Fruit fly): Art4 (B4PVH6)
- Homo sapiens (Human): PRMT1 (Q99873), PRMT2 (P55345), PRMT3 (O60678), PRMT6 (Q96LA8), PRMT8 (Q9NR22), CARM1 (Q86X55), METTL23 (Q86XA0)
- Mus musculus (Mouse): Prmt1 (Q9JIF0), Prmt2 (Q9R144), Prmt3 (Q922H1), Prmt6 (Q6NZB1), Prmt8 (Q6PAK3), Carm1 (Q9WVG6), Mettl23 (A2AA28)
- Oryza sativa subsp. indica (Rice): PRMT10 (A2Y953), PRMT1 (A2Z0C0), PRMT3 (A2YP56), CARM1 (A2YPT7)
- Oryza sativa subsp. japonica (Rice): PRMT10 (Q9SNQ2), PRMT1 (Q0J2C6), PRMT3 (A3BMN9), CARM1 (Q7XI75)
- Rattus norvegicus (Rat): Prmt1 (Q63009), Prmt3 (O70467), Carm1 (Q4AE70), Mettl23 (Q5RJL2)
- Saccharomyces cerevisiae (strain ATCC 204508 / S288c) (Baker's yeast): HMT1 (P38074)
- Schistosoma mansoni (Blood fluke): CARM1 (A0A3Q0KHE7)
- Schizosaccharomyces pombe (strain 972 / ATCC 24843) (Fission yeast): rmt1 (Q9URX7), rmt3 (O13648)
- Xenopus laevis (African clawed frog): prmt1-a (Q8AV13), prmt1-b (Q6VRB0), prmt2 (D9IVE5), prmt6 (Q68EZ3), carm1 (Q5XK84), mettl23 (Q6DJF8)
- Xenopus tropicalis (Western clawed frog) (Silurana tropicalis): prmt1 (Q28F07), prmt2 (B3DLB3), prmt6 (B0JYW5)

This is EC 2.1.1.319, type I protein arginine methyltransferase.
Class: Transferases (EC 2.-.-.-) > Transferring one-carbon groups (EC 2.1.-.-) > Methyltransferases (EC 2.1.1.-)
Comments:
- This eukaryotic enzyme catalyzes the sequential dimethylation of one of the terminal guanidino nitrogen atoms in arginine residues, resulting in formation of asymmetric dimethylarginine residues.
- Some forms (e.g. PRMT1) have a very wide substrate specificity, while others (e.g. PRMT4 and PRMT6) are rather specific.
- The enzyme has a preference for methylating arginine residues that are flanked by one or more glycine residues.
- PRMT1 is responsible for the bulk (about 85%) of total protein arginine methylation activity in mammalian cells. cf. EC 2.1.1.320, EC 2.1.1.321 and EC 2.1.1.322.
- Formerly EC 2.1.1.23, EC 2.1.1.124, EC 2.1.1.125 and EC 2.1.1.126.
